EC 5.6.2.4: DNA 3'-5' helicase (BRENDA) (part 2 of 7)

Substrates and products (continued):
- ATP + H2O -> ADP + phosphate (ATP-dependent 3'5' DNA-helicase activity. Both monomeric and dimeric forms of Hel112 possess ATPase activity. In the monomeric state the enzyme is able to bind single-stranded DNA with an affinity lower than the one observed for the fork and 3'-mis DNA. In contrast, Hel112 in the dimeric form binds single-stranded DNA with very low affinity); Saccharolobus solfataricus, Saccharolobus solfataricus P2 [De Felice 2007]
- ATP + H2O -> ADP + phosphate (ATP-dependent DNA helicase activity); Saccharolobus solfataricus, Saccharolobus solfataricus P2 [De Felice 2003]
- ATP + H2O -> ADP + phosphate (ATP-dependent DNA unwinding enzyme. HDH VI unwinds exclusively DNA duplexes with an annealed portion smaller than32 bp and prefers a replication fork-like structure of the substrate. It cannot unwind blunt-end duplexes and is inactive also on DNA-RNA or RNA-RNA hybrids. HDH VI unwinds DNA unidirectionally by moving in the 3' to 5' direction along the bound strand. ATP and dATP are equally good substrates); Homo sapiens [Tuteja 1995]
- ATP + H2O -> ADP + phosphate (ATPase activity of wild-type enzyme is 1.5- to 1.8-fold higher in the presence of DNA. Conformational change in the MCM complex upon binding DNA allows for this increase in the rate of ATP hydrolysis, which is required for rapid unwinding); Saccharolobus solfataricus, Saccharolobus solfataricus P2 [McGeoch 2005]
- ATP + H2O -> ADP + phosphate (Arg329 is a key residue in the communication between the DNA-binding site of SsoMCM and the trans component of the ATPase active site); Saccharolobus solfataricus [Liew 2011]
- ATP + H2O -> ADP + phosphate (AtMCM3 preferentially utilize ATP and dATP); Arabidopsis thaliana [Rizvi 2016]
- ATP + H2O -> ADP + phosphate (BcMCM displays 3' to 5' helicase and ssDNA-stimulated ATPase activity. BcMCM is an active ATPase, and this activity is restricted to the MCM-AAA module); Bacillus cereus [Samuels 2009]
- ATP + H2O -> ADP + phosphate (DNA duplexes that contains a 30-nucleotide 5'-tail. The ability of the enzyme to bind single- but not double-stranded DNA is required for the unwinding function); Saccharolobus solfataricus, Saccharolobus solfataricus P2 [Pucci 2004]
- ATP + H2O -> ADP + phosphate (DNA helicase activity has a 3' to 5' polarity with respect to the DNA strand on which this protein translocates); Saccharomyces cerevisiae [Prakash 2005]
- ATP + H2O -> ADP + phosphate (DNA helicase with 3'-to-5' polarity. No helicase activity in absence of NTP); adeno-associated virus 2 [Smith 1998]
- ATP + H2O -> ADP + phosphate (PcrA shows 3' to 5' as well as 5' to 3' helicase activities, with substrates containing a duplex region and a 3' or 5' ss poly(dT) tail. PcrA also efficiently unwinds oligonucleotides containing a duplex region and a 5' or 3' ss tail with the potential to form a secondary structure); Bacillus anthracis [Naqvi 2003]
- ATP + H2O -> ADP + phosphate (RECQ5 unwinds duplex DNA with a 3'-5' polarity. Unwinding of longer partial duplex DNA substrates requires a higher protein concentration than does unwinding of the 20bp partial duplex substrate. The unwinding reaction catalyzed by RECQ5 requires a nucleoside 5'-phosphate. dATP is most effective. RECQ5 hydrolyzes dATP more rapidly than ATP regardless of the presence of ssDNA. Both ssDNA cofactors, M13mp18 ssDNA and poly(dT) strongly stimulate the dATPase activity of the protein); Drosophila melanogaster [Ozsoy 2001]
- ATP + H2O -> ADP + phosphate (StoHjm has two main modules, the N-terminal ATPase and DNA binding module (1431) and the C-terminal helicase regulation module (414704). While the N-terminal module is active alone to hydrolyze ATP and to bind different types of DNA substrates, it does not show any helicase activity. DNA unwinding by the StoHjm protein requires the presence of domain III and IV of the C-terminal module in addition to the N-terminal module); Sulfurisphaera tokodaii [Hong 2012]
- ATP + H2O -> ADP + phosphate (a steric exclusion and wrapping (SEW) model for MCM helicases is proposed, which the hexamer complex is stabilized by wrapping of the displaced 5'-strand around the exterior surface, resembling a spool of thread); Saccharolobus solfataricus [Graham 2011]
- ATP + H2O -> ADP + phosphate (as a DNA-dependent ATPase, helicase II translocates processively along single-stranded DNA. The translocation of helicase II along single-stranded DNA is unidirectional and in th 3 to 5 direction with respect to the DNA strand on which the enzyme is bound); Escherichia coli [Matson 1986]
- ATP + H2O -> ADP + phosphate (binding preference for forked substrates relative to partial or full duplex substrates. The nature of binding ogf the enzyme to Y-shaped substrates is distinct in that MCM loads on the 3'-tail while interacting with the 5'-tail likely via the MCM surface); Saccharolobus solfataricus [Rothenberg 2007]
- ATP + H2O -> ADP + phosphate (dATP and ATP support DNA unwinding reaction); Saccharolobus solfataricus, Saccharolobus solfataricus P2 [Carpentieri 2002]
- ATP + H2O -> ADP + phosphate (exhibits an ATPase activity in the presence of single- or double-stranded DNA. Displacement of the DNA strand occurs in the 3' to 5' direction with respect to the single-stranded DNA flanking the duplex. The efficiency of unwinding is found to correlate inversely with the length of the duplex region. The recombinant Sgs1 fragment is found to bind more tightly to a forked DNA substrate than to either single or double-stranded DNA. Like the DNA-DNA helicase activity, unwinding of the DNA-RNA hybrid is driven by the hydrolysis of ATP or dATP); Saccharomyces cerevisiae [Bennett 1998]
- ATP + H2O -> ADP + phosphate (hydrolyzes both ATP and dATP at similar levels. The enzyme shows 5' to 3' and 3' to 5' DNA helicase activities and binds efficiently to partially duplex DNA containing a hairpin structure adjacent to a 6-nucleotide 5' or 3' single-stranded tail and one unpaired (flap) nucleotide in the complementary strand); Streptococcus pneumoniae [Ruiz-Maso 2006]
- ATP + H2O -> ADP + phosphate (only ATP and dATP support helicase activity. 80% of the duplex is separated in the presence of 1 mM ATP in a 15 min reaction, 58% is unwound in the presence of 1 mM dATP. ATPase activity is dependent upon the presence of DNA. Oligonucleotides of 4 nucleotides are sufficient to promote the ATPase activity. UvrD preferentially unwinds 3'-single-stranded tailed duplex substrates over 5'-single-stranded ones, indicating that the protein has a duplex-unwinding activity with 3'-to-5' polarity. A 3' single-stranded DNA tail of 18 nucleotides is required for effective unwinding. UvrD has an unwinding preference towards nicked DNA duplexes and stalled replication forks); Mycobacterium tuberculosis, Mycobacterium tuberculosis H37Rv [Curti 2006]
- ATP + H2O -> ADP + phosphate (only the monomeric enzyme form has an ATP-dependent 3'-5' DNA-helicase activity, whereas, both the monomeric and dimeric forms possess DNA strand-annealing capability. The Hel112 monomeric form is able to unwind forked and 3'-tailed DNA structures with high efficiency, whereas it is almost inactive on blunt-ended duplexes and bubble-containing molecules); Saccharolobus solfataricus, Saccharolobus solfataricus P2 [De Felice 2007]
- ATP + H2O -> ADP + phosphate (radioactive enzyme activity assay with gamma-32P-ATP); human papillomavirus 11 [Chojnacki 2018]
- ATP + H2O -> ADP + phosphate (rates of DNA unwinding catalyzed by wild-type RecQ and truncated RecQ mutants are measured at the single molecule level using a 1.2 kb hairpin ssDNA substrate, method, overview); Escherichia coli [Bagchi 2018]
- ATP + H2O -> ADP + phosphate (the DNA-dependent ATPase utilizes the energy from ATP hydrolysis to unwind double-stranded DNA. The enzyme unwinds two important intermediates of replication/repair, a 5'-ssDNA flap substrate and a synthetic replication fork. The enzyme is able to translocate on the lagging strand of the synthetic replication fork to unwind duplex ahead of the fork. For the 5'-flap structure, the enzyme specifically displaces the 5'-flap oligonucleotide); Homo sapiens [Brosh 2002]
- ATP + H2O -> ADP + phosphate (the SF1A helicase shows direct DNA binding by conserved aromatic (Trp or Phe) and electropositive (Arg) residues within the ARLs via stacking with ssDNA bases and gripping the phosphodiester backbone, respectively); Escherichia coli, Geobacillus stearothermophilus, Bacillus subtilis, Bacillus subtilis 168 [Bhattacharyya 2014]
- ATP + H2O -> ADP + phosphate (the central AAA+ domain possesses ATPase and helicase activity. The degenerate helix-turn-helix domain at the C-terminus of MCM exerts a negative effect on the helicase activity of the complex. Addition of the N-terminus influences both the processivity of the helicase and the choice of substrate that can be melted by the ATPase domain. The degenerate helix-turn-helix domain at the C-terminus of MCM exerts a negative effect on the helicase activity of the complex. Extensive regulatory inter-domain communication within the MCM complex); Saccharolobus solfataricus [Barry 2007]
- ATP + H2O -> ADP + phosphate (the chemical cleavage step is the rate-limiting step in the ATPase cycle and is essentially irreversible and results in the bound ATP complex being a major component at steady state. This cleavage step is greatly accelerated by bound DNA, producing the high activation of this protein compared to the protein alone. The data suggest the possibility that ADP is released in two steps, which results in bound ADP also being a major intermediate, with bound ADP*phosphate being a very small component. It therefore seems likely that the major transition in structure occurs during the cleavage step, rather than phosphate release); Geobacillus stearothermophilus [Toseland 2009]
- ATP + H2O -> ADP + phosphate (the enzyme can tolerate catalytically inactive subunits and still function as a helicase. The mode of intersubunit communication within mini-chromosome maintenance complex supports a semisequential model for harnessing the energy of ATP binding, hydrolysis, and release in the generation of helicase activity); Saccharolobus solfataricus, Saccharolobus solfataricus P2 [Moreau 2007]
- ATP + H2O -> ADP + phosphate (the enzyme can unwind 17-bp partial duplex substrates with equal efficiency whether or not they contain a fork. It translocates unidirectionally along the bound strand in the 3' to 5' direction. NTPs can support helicase activity in order of decreasing efficiency: ATP, GTP, dCTP, UTP, dTTP, CTP, dATP, dGTP. The optimum concentration of ATP for DNA helicase activity is 1.0 mM. At 8 mM ATP the DNA unwinding activity of PDH120 is inhibited. No significant difference in the DNA unwinding activity of PDH120 with forked or nonforked substrates. The enzyme fails to unwind synthetic blunt-ended duplex DNA suggesting that PDH120 requires ssDNA adjacent to the duplex as a loading zone); Pisum sativum [Phan 2003]
- ATP + H2O -> ADP + phosphate (the enzyme hydrolyzes nucleoside triphosphates in order of decreasing efficiency: ATP, dATP, dGTP, GTP, CTP, dCTP, UTP. The enzyme is highly active on a double-stranded DNA with 5' recessed ends in comparison with substrates with 3' recessed or blunt ends, and supports enzyme translocation in a 3'-5' direction relative to the strand bound by the enzyme); Thermus thermophilus HB8 [Collins 2003]
- ATP + H2O -> ADP + phosphate (the enzyme moves unidirectionally in the 3' to 5' direction along the bound strand and prefers a fork-like substrate structure and could not unwind blunt-ended duplex DNA); Plasmodium falciparum [Suntornthiticharoen 2006a]
- ATP + H2O -> ADP + phosphate (the enzyme preferentially binds to fork-related Y-structured DNAs and unwinds their double-stranded regions); Pyrococcus furiosus [Oyama 2009]
- ATP + H2O -> ADP + phosphate (the enzyme unwinds DNA in both 3'-to-5' and 5'-to-3' directions. The enzyme exhibits structure-specific single-stranded-DNA-annealing and fork regression activities in vitro); Sulfurisphaera tokodaii, Sulfurisphaera tokodaii DSM 16993 [Li 2008]
- ATP + H2O -> ADP + phosphate (the enzyme unwinds DNA in the 3'-5' direction with respect to the strand to which the enzyme is bound); Homo sapiens [Karow 1997a]
- ATP + H2O -> ADP + phosphate (the enzyme unwinds Holliday junction, splayed-armDNA, aswell as 5'- or 3'-overhang with high efficiency); Sulfurisphaera tokodaii, Sulfurisphaera tokodaii 7 [Zhang 2008]
- ATP + H2O -> ADP + phosphate (the enzyme unwinds double-stranded DNA (dsDNA) in a 3'-to-5' direction in the presence of ATP over a wide range of temperatures, from 37°C to 75°C, and possesses DNA-stimulated ATPase activity. dATP can substitute for ATP to a limited extent, the enzyme is unable to bind ssDNA); Saccharolobus solfataricus, Saccharolobus solfataricus P2 [Guo 2010]
- ATP + H2O -> ADP + phosphate (the helicase is capable of displacing DNA fragments up to 140 nucleotides in length, but is unable to displace a DNA fragment 322 nucleotides in length. Preference for displacing primers whose 5' terminus is fully annealed as opposed to primers with a 12 nucleotide 5' unannealed tail. The presence of a 12 nucleotide 3' tail has no effect on the rate of displacement. DNA helicase E is capable of displacing a primer downstream of either a four nucleotide gap, a one nucleotide gap or a nick in the DNA substrate. Helicase E is inactive on a fully duplex DNA 30 base pairs in length); Bos taurus [Turchi 1992]
- ATP + H2O -> ADP + phosphate (the protein exterior hairpin reveals critical residues for helicase activity and DNA binding); Saccharolobus solfataricus, Saccharolobus solfataricus P2 [Brewster 2010]
- ATP + H2O -> ADP + phosphate (unwinds DNA in the 3' to 5' direction relative to single-stranded regions in the DNA substrates); Saccharomyces cerevisiae [Nakagawa 2001]
- ATP + H2O the archaeal Rad50-Mre11 complex might act in association with a 5' to 3' exonuclease (NurA) and a bipolar DNA helicase indicating a probable involvement in the initiation step of homologous recombination; products: ADP + phosphate; Sulfolobus acidocaldarius, Sulfolobus acidocaldarius DSM 639 [Constantinesco 2004]
- ATP + H2O the C-terminal portion of hepatitis C virus nonstructural protein 3 (NS3) forms a three domain polypeptide that possesses the ability to travel along RNA or single-stranded DNA (ssDNA) in a 3’ to 5’ direction. Driven by the energy of ATP hydrolysis, this movement allows the protein to displace complementary strands of DNA or RNA; products: ADP + phosphate; Hepacivirus C [Frick 2007]
- ATP + H2O the helicases is able to utilize either 3' or 5' single-stranded DNA extensions for loading and subsequent DNA duplex unwinding; products: ADP + phosphate; Sulfolobus acidocaldarius, Sulfolobus acidocaldarius DSM 639 [Constantinesco 2004]
- ATP + H2O the protein binds RNA and DNA in a sequence specific manner. ATP hydrolysis is stimulated by some nucleic acid polymers much better than it is stimulated by others. The range is quite dramatic. Poly(G) RNA does not stimulate at any measurable level, and poly(U) RNA (or DNA) stimulates best (up to 50 fold). HCV helicase unwinds a DNA duplex more efficiently than an RNA duplex. ATP binds HCV helicase between two RecA-like domains, causing a conformational change that leads to a decrease in the affinity of the protein for nucleic acids. One strand of RNA binds in a second cleft formed perpendicular to the ATP-binding cleft and its binding leads to stimulation of ATP hydrolysis. RNA and/or ATP binding likely causes rotation of domain 2 of the enzyme relative to domains 1 and 3, and somehow this conformational change allows the protein to move like a motor; products: ADP + phosphate; Hepacivirus C [Frick 2007]
- CTP + H2O -> CDP + phosphate (DNA helicase with 3'-to-5' polarity. No helicase activity in absence of NTP); adeno-associated virus 2 [Smith 1998]
- CTP + H2O -> CDP + phosphate (NTPs can support helicase activity in order of decreasing efficiency: ATP, GTP, dCTP, UTP, dTTP, CTP, dATP, dGTP); Pisum sativum [Phan 2003]
- CTP + H2O -> CDP + phosphate (RECQ5 unwinds duplex DNA with a 3'-5' polarity. The unwinding reaction catalyzed RECQ5 requires a nucleoside 5'-phosphate. dATP is most effective. ATP supports helicase reaction with 10% of the efficiency obtained with dATP); Drosophila melanogaster [Ozsoy 2001]
- CTP + H2O -> CDP + phosphate (the enzyme hydrolyzes nucleoside triphosphates in order of decreasing efficiency: ATP, dATP, dGTP, GTP, CTP, dCTP, UTP. The enzyme is highly active on a double-stranded DNA with 5' recessed ends in comparison with substrates with 3' recessed or blunt ends, and supports enzyme translocation in a 3'-5' direction relative to the strand bound by the enzyme); Thermus thermophilus HB8 [Collins 2003]
- dATP + H2O -> dADP + phosphate; Mycobacterium tuberculosis, Mycobacterium tuberculosis H37Rv [Balasingham 2012, Thakur 2016]
- dATP + H2O -> dADP + phosphate (ATP-dependent DNA unwinding enzyme. HDH VI unwinds exclusively DNA duplexes with an annealed portion smaller than32 bp and prefers a replication fork-like structure of the substrate. It cannot unwind blunt-end duplexes and is inactive also on DNA-RNA or RNA-RNA hybrids. HDH VI unwinds DNA unidirectionally by moving in the 3' to 5' direction along the bound strand. ATP and dATP are equally good substrates); Homo sapiens [Tuteja 1995]
- dATP + H2O -> dADP + phosphate (AtMCM3 preferentially utilize ATP and dATP); Arabidopsis thaliana [Rizvi 2016]
- dATP + H2O -> dADP + phosphate (DNA helicase with 3'-to-5' polarity. No helicase activity in absence of NTP. dATP is as efficient as ATP); adeno-associated virus 2 [Smith 1998]
- dATP + H2O -> dADP + phosphate (NTPs can support helicase activity in order of decreasing efficiency: ATP, GTP, dCTP, UTP, dTTP, CTP, dATP, dGTP); Pisum sativum [Phan 2003]
- dATP + H2O -> dADP + phosphate (RECQ5 unwinds duplex DNA with a 3'-5' polarity. Unwinding of longer partial duplex DNA substrates requires a higher protein concentration than does unwinding of the 20bp partial duplex substrate. The unwinding reaction catalyzed by RECQ5 requires a nucleoside 5'-phosphate. RECQ5 hydrolyzes dATP more rapidly than ATP regardless of the presence of ssDNA. dATP is most effective. ATP supports helicase reaction with 45% of the efficiency obtained with dATP. Both ssDNA cofactors, M13mp18 ssDNA and poly(dT) strongly stimulate the ATPase activity of the protein); Drosophila melanogaster [Ozsoy 2001]
- dATP + H2O -> dADP + phosphate (dATP shows 25% of the activity compared to ATP. DNA helicase unwinds DNA unidirectionally from 3 to 5); Pisum sativum [Tuteja 1996]
- dATP + H2O -> dADP + phosphate (exhibits an ATPase activity in the presence of single- or double-stranded DNA. Displacement of the DNA strand occurs in the 3' to 5' direction with respect to the single-stranded DNA flanking the duplex. The efficiency of unwinding is found to correlate inversely with the length of the duplex region. The recombinant Sgs1 fragment is found to bind more tightly to a forked DNA substrate than to either single or double-stranded DNA. Like the DNA-DNA helicase activity, unwinding of the DNA-RNA hybrid is driven by the hydrolysis of ATP or dATP); Saccharomyces cerevisiae [Bennett 1998]
- dATP + H2O -> dADP + phosphate (hydrolyzes both ATP and dATP at similar levels. The enzyme shows 5' to 3' and 3' to 5' helicase activities and binds efficiently to partially duplex DNA containing a hairpin structure adjacent to a 6-nucleotide 5' or 3' single-stranded tail and one unpaired (flap) nucleotide in the complementary strand); Streptococcus pneumoniae [Ruiz-Maso 2006]
- dATP + H2O -> dADP + phosphate (only ATP and dATP support helicase activity. 80% of the duplex is separated in the presence of 1 mM ATP in a 15 min reaction, 58% is unwound in the presence of 1 mM dATP. ATPase activity is dependent upon the presence of DNA. Oligonucleotides of 4 nucleotides are sufficient to promote the ATPase activity. UvrD preferentially unwinds 3'-single-stranded tailed duplex substrates over 5'-single-stranded ones, indicating that the protein has a duplex-unwinding activity with 3'-to-5' polarity. A 3' single-stranded DNA tail of 18 nucleotides is required for effective unwinding. UvrD has an unwinding preference towards nicked DNA duplexes and stalled replication forks); Mycobacterium tuberculosis, Mycobacterium tuberculosis H37Rv [Curti 2006]
- dATP + H2O -> dADP + phosphate (structure-specific DNA helicase. DmRECQ5 preferentially unwinds specific DNA structures including a 3'flap, a three-strand junction and a three-way junction. Unwinding of a Holliday junction, 5'flap and 12 nt bubble structures, which can be unwound by other RecQ proteins (WRN, BLM and/or Escherichia coli RecQ), can not be detected or requires significantly higher protein concentrations); Drosophila melanogaster [Ozsoy 2003]
- dATP + H2O -> dADP + phosphate (the enzyme hydrolyzes nucleoside triphosphates in order of decreasing efficiency: ATP, dATP, dGTP, GTP, CTP, dCTP, UTP. The enzyme is highly active on a double-stranded DNA with 5' recessed ends in comparison with substrates with 3' recessed or blunt ends, and supports enzyme translocation in a 3'-5' direction relative to the strand bound by the enzyme); Thermus thermophilus HB8 [Collins 2003]
- dATP + H2O -> dADP + phosphate (the enzyme moves unidirectionally in the 3' to 5' direction along the bound strand and prefers a fork-like substrate structure and could not unwind blunt-ended duplex DNA. dATP supports unwinding at 42% of the efficiency of ATP); Plasmodium falciparum [Suntornthiticharoen 2006a]
- dCTP + H2O -> dCDP + phosphate (NTPs can support helicase activity in order of decreasing efficiency: ATP, GTP, dCTP, UTP, dTTP, CTP, dATP, dGTP); Pisum sativum [Phan 2003]
- dCTP + H2O -> dCDP + phosphate (the enzyme hydrolyzes nucleoside triphosphates in order of decreasing efficiency: ATP, dATP, dGTP, GTP, CTP, dCTP, UTP. The enzyme is highly active on a double-stranded DNA with 5' recessed ends in comparison with substrates with 3' recessed or blunt ends, and supports enzyme translocation in a 3'-5' direction relative to the strand bound by the enzyme); Thermus thermophilus HB8 [Collins 2003]
- dGTP + H2O -> dGDP + phosphate (NTPs can support helicase activity in order of decreasing efficiency: ATP, GTP, dCTP, UTP, dTTP, CTP, dATP, dGTP); Pisum sativum [Phan 2003]
- dGTP + H2O -> dGDP + phosphate (RECQ5 unwinds duplex DNA with a 3'-5' polarity. The unwinding reaction catalyzed by RECQ5 requires a nucleoside 5'-phosphate. dATP is most effective. ATP supports helicase reaction with 30% of the efficiency obtained with dATP); Drosophila melanogaster [Ozsoy 2001]
- dGTP + H2O -> dGDP + phosphate (the enzyme hydrolyzes nucleoside triphosphates in order of decreasing efficiency: ATP, dATP, dGTP, GTP, CTP, dCTP, UTP. The enzyme is highly active on a double-stranded DNA with 5' recessed ends in comparison with substrates with 3' recessed or blunt ends, and supports enzyme translocation in a 3'-5' direction relative to the strand bound by the enzyme); Thermus thermophilus HB8 [Collins 2003]
- dTTP + H2O -> dTDP + phosphate (NTPs can support helicase activity in order of decreasing efficiency: ATP, GTP, dCTP, UTP, dTTP, CTP, dATP, dGTP); Pisum sativum [Phan 2003]
- GTP + H2O -> GDP + phosphate (DNA helicase with 3'-to-5' polarity. No helicase activity in absence of NTP); adeno-associated virus 2 [Smith 1998]
- GTP + H2O -> GDP + phosphate (NTPs can support helicase activity in order of decreasing efficiency: ATP, GTP, dCTP, UTP, dTTP, CTP, dATP, dGTP); Pisum sativum [Phan 2003]
- GTP + H2O -> GDP + phosphate (RECQ5 unwinds duplex DNA with a 3'-5' polarity. The unwinding reaction catalyzed by RECQ5 requires a nucleoside 5'-phosphate. dATP is most effective. ATP supports helicase reaction with 35% of the efficiency obtained with dATP); Drosophila melanogaster [Ozsoy 2001]
- GTP + H2O -> GDP + phosphate (the enzyme hydrolyzes nucleoside triphosphates in order of decreasing efficiency: ATP, dATP, dGTP, GTP, CTP, dCTP, UTP. The enzyme is highly active on a double-stranded DNA with 5' recessed ends in comparison with substrates with 3' recessed or blunt ends, and supports enzyme translocation in a 3'-5' direction relative to the strand bound by the enzyme); Thermus thermophilus HB8 [Collins 2003]
- partial duplex DNA -> ? (32P-labelled 47-mer DNA oligodeoxynucleotide annealed to M13mp19 single-stranded DNA. The enzyme has single-stranded DNA-dependent ATPase activity and DNA helicase activity in the 3' to 5' direction. The enzyme shows up to 58% unwinding with the 3' to 5' direction-specific substrate and is unable to show the activity with 5' to 3' direction-specific substrate); Plasmodium falciparum [Chauhan 2017]
- partial duplex DNA -> ? (32P-labelled oligodeoxynucleotide (17 mer, 5'-GTAAAACGACGGCCAGT-3') annealed to single-stranded M13mp19 (+) DNA. The enzyme moves unidirectionally in the 3' to 5' direction along the bound strand and prefers a fork-like substrate structure); Plasmodium falciparum [Suntornthiticharoen 2006b]
- single-stranded M13 viral form DNA annealed to a radiolabeled 91-mer oligonucleotide -> ? (the enzyme possesses an ATPase activity that is strongly stimulated by either single- or double-stranded DNA. Moreover, the enzyme exhibits ATP- and Mg2+-dependent DNA helicase activity that displays 3'-5' directionality); Homo sapiens [Karow 1997b]
- the mature NS3 protein comprises 5 domains: the N-terminal 2 domains form the serine protease along with the NS4A cofactor, and the C-terminal 3 domains form the helicase. The helicase portion of NS3 can be separated form the protease portion by cleaving a linker. Since the protease portion is more hydrophobic, removing it allows the NS3 helicase fragment to be expressed as a more soluble protein at higher levels in Escherichia coli. The fragment of NS3 possessing helicase activity is referred to as HCV helicase; products: (not stated); Hepacivirus C [Frick 2007]
- UTP + H2O -> UDP + phosphate (NTPs can support helicase activity in order of decreasing efficiency: ATP, GTP, dCTP, UTP, dTTP, CTP, dATP, dGTP); Pisum sativum [Phan 2003]
- UTP + H2O -> UDP + phosphate (the enzyme hydrolyzes nucleoside triphosphates in order of decreasing efficiency: ATP, dATP, dGTP, GTP, CTP, dCTP, UTP. The enzyme is highly active on a double-stranded DNA with 5' recessed ends in comparison with substrates with 3' recessed or blunt ends, and supports enzyme translocation in a 3'-5' direction relative to the strand bound by the enzyme); Thermus thermophilus HB8 [Collins 2003]

References:
[Frick 2007] Frick, D.N. The hepatitis C virus NS3 protein: a model RNA helicase and potential drug target (2007), Curr. Issues Mol. Biol., 9, 1-20.
[Tuteja 1996] Tuteja, N.; Phan, T.N.; Tewari, K.K. Purification and characterization of a DNA helicase from pea chloroplast that translocates in the 3'-to-5' direction (1996), Eur. J. Biochem., 238, 54-63.
[Phan 2003] Phan, T.N.; Ehtesham, N.Z.; Tuteja, R.; Tuteja, N. A novel nuclear DNA helicase with high specific activity from Pisum sativum catalytically translocates in the 3'->5' direction (2003), Eur. J. Biochem., 270, 1735-1745.
[Collins 2003] Collins, R.; McCarthy, T.V. Purification and characterization of Thermus thermophilus UvrD (2003), Extremophiles, 7, 35-41.
[Naqvi 2003] Naqvi, A.; Tinsley, E.; Khan, S.A. Purification and characterization of the PcrA helicase of Bacillus anthracis (2003), J. Bacteriol., 185, 6633-6639.
[Ruiz-Maso 2006] Ruiz-Maso, J.A.; Anand, S.P.; Espinosa, M.; Khan, S.A.; del Solar, G. Genetic and biochemical characterization of the Streptococcus pneumoniae PcrA helicase and its role in plasmid rolling circle replication (2006), J. Bacteriol., 188, 7416-7425.
[Curti 2006] Curti, E.; Smerdon, S.J.; Davis, E.O. Characterization of the helicase activity and substrate specificity of Mycobacterium tuberculosis UvrD (2006), J. Bacteriol., 189, 1542-1555.
[Matson 1986] Matson, S.W. Escherichia coli helicase II (urvD gene product) translocates unidirectionally in a 3' to 5' direction (1986), J. Biol. Chem., 261, 10169-10175.
[Karow 1997a] Karow, J.K.; Chakraverty, R.K. Hickson, I.D.: The Bloom's syndrome gene product is a 3'-5' DNA helicase (1997), J. Biol. Chem., 272, 30611-30604.
[Bennett 1998] Bennett, R.J.; Sharp, J.A.; Wang, J.C. Purification and characterization of the Sgs1 DNA helicase activity of Saccharomyces cerevisiae (1998), J. Biol. Chem., 273, 9644-9650.
[Nakagawa 2001] Nakagawa, T.; Flores-Rozas, H.; Kolodner, R.D. The MER3 helicase involved in meiotic crossing over is stimulated by single-stranded DNA-binding proteins and unwinds DNA in the 3' to 5' direction. (2001), J. Biol. Chem., 276, 31487-31493.
[Brosh 2002] Brosh, R.M. Jr.; Waheed, J.; Sommers, J.A. Biochemical characterization of the DNA substrate specificity of Werner syndrome helicase (2002), J. Biol. Chem., 277, 23236-23245.
[Prakash 2005] Prakash, R.; Krejci, L.; van Komen, S.; Schürer, A.K.; Kramer, W.; Sung, P. Saccharomyces cerevisiae MPH1 gene, required for homologous recombination-mediated mutation avoidance, encodes a 3' to 5' DNA helicase (2005), J. Biol. Chem., 280, 7854-7860.
[Toseland 2009] Toseland, C.P.; Martinez-Senac, M.M.; Slatter, A.F.; Webb, M.R. The ATPase cycle of PcrA helicase and its coupling to translocation on DNA (2009), J. Mol. Biol., 392, 1020-1032.
[Smith 1998] Smith, R.H.; Kotin, R.M. The Rep52 gene product of adeno-associated virus is a DNA helicase with 3'-to-5' polarity (1998), J. Virol., 72, 4874-4881.
[Turchi 1992] Turchi, J.J.; Murante, R.S.; Bambara, R.A. DNA substrate specificity of DNA helicase E from calf thymus (1992), Nucleic Acids Res., 20, 6075-6080.
[Tuteja 1995] Tuteja, N.; Ochem, A.; Taneja, P.; Tuteja, R.; Skopac, D.; Falaschi, A. Purification and properties of human DNA helicase VI (1995), Nucleic Acids Res., 23, 2457-2463.
[Ozsoy 2001] Ozsoy, A.Z.; Sekelsky, J.J.; Matson, S.W. Biochemical characterization of the small isoform of Drosophila melanogaster RECQ5 helicase (2001), Nucleic Acids Res., 29, 2986-2993.
[Ozsoy 2003] Ozsoy, A.Z.; Ragonese, H.M.; Matson. S.W. Analysis of helicase activity and substrate specificity of Drosophila RECQ5 (2003), Nucleic Acids Res., 31, 1554-1564.
[Samuels 2009] Samuels, M.; Gulati, G.; Shin, J.H.; Opara, R.; McSweeney, E.; Sekedat, M.; Long, S.; Kelman, Z.; Jeruzalmi, D. A biochemically active MCM-like helicase in Bacillus cereus (2009), Nucleic Acids Res., 37, 4441-4452.
[Suntornthiticharoen 2006a] Suntornthiticharoen, P.; Petmitr, S.; Chavalitshewinkoon-Petmitr, P. Purification and characterization of a novel 3'-5' DNA helicase from Plasmodium falciparum and its sensitivity to anthracycline antibiotics (2006), Parasitology, 133, 389-398.
[Balasingham 2012] Balasingham, S.; Zegeye, D.; Homberset, H.; Rossi, M.; Laerdahl, J.; Bohr, V.; Tonjum, T. Enzymatic activities and DNA substrate specificity of Mycobacterium tuberculosis DNA helicase XPB (2012), PLoS ONE, 7, e36960.
[De Felice 2007] De Felice, M.; Aria, V.; Esposito, L.; De Falco, M.; Pucci, B.; Rossi, M.; Pisani, F.M. A novel DNA helicase with strand-annealing activity from the crenarchaeon Sulfolobus solfataricus (2007), Biochem. J., 408, 87-95.
[Liew 2011] Liew, L.P.; Bell, S.D. The interplay of DNA binding, ATP hydrolysis and helicase activities of the archaeal MCM helicase (2011), Biochem. J., 436, 409-414.
[Brewster 2010] Brewster, A.S.; Slaymaker, I.M.; Afif. S.A.; Chen, X.S. Mutational analysis of an archaeal minichromosome maintenance protein exterior hairpin reveals critical residues for helicase activity and DNA binding (2010), BMC Mol. Biol., 11, 62.
[Oyama 2009] Oyama, T.; Oka, H.; Mayanagi, K.; Shirai, T.; Matoba, K.; Fujikane, R.; Ishino, Y.; Morikawa, K. Atomic structures and functional implications of the archaeal RecQ-like helicase Hjm (2009), BMC Struct. Biol., 9, 2.
[Hong 2012] Hong, Y.; Chu, M.; Li, Y.; Ni, J.; Sheng, D.; Hou, G.; She, Q.; Shen, Y. Dissection of the functional domains of an archaeal Holliday junction helicase (2012), DNA Repair, 11, 102-111.
[Zhang 2008] Zhang, S.; Wei, T.; Hou, G.; Zhang, C.; Liang, P.; Ni, J.; Sheng, D.; Shen, Y. Archaeal DNA helicase HerA interacts with Mre11 homologue and unwinds blunt-ended double-stranded DNA and recombination intermediates (2008), DNA Repair, 7, 380-391.
[Li 2008] Li, Z.; Lu, S.; Hou, G.; Ma, X.; Sheng, D.; Ni, J.; Shen, Y. Hjm/Hel308A DNA helicase from Sulfolobus tokodaii promotes replication fork regression and interacts with Hjc endonuclease in vitro (2008), J. Bacteriol., 190, 3006-3017.
[Guo 2010] Guo, X.; Huang, L. A superfamily 3 DNA helicase encoded by plasmid pSSVi from the hyperthermophilic archaeon Sulfolobus solfataricus unwinds DNA as a higher-order oligomer and interacts with host primase (2010), J. Bacteriol., 192, 1853-1864.
[Carpentieri 2002] Carpentieri, F.; de Felice, M.; de Falco, M.; Rossi, M.; Pisani, F.M. Physical and functional interaction between the mini-chromosome maintenance-like DNA helicase and the single-stranded DNA binding protein from the crenarchaeon Sulfolobus solfataricus (2002), J. Biol. Chem., 277, 12118-12127.
[De Felice 2003] De Felice, M.; Esposito, L.; Pucci, B.; Carpentieri, F.; De Falco, M.; Rossi, M.; Pisani, F.M. Biochemical characterization of a CDC6-like protein from the crenarchaeon Sulfolobus solfataricus (2003), J. Biol. Chem., 278, 46424-46431.
[Pucci 2004] Pucci, B.; De Felice, M.; Rossi, M.; Onesti, S.; Pisani, F.M. Amino acids of the Sulfolobus solfataricus mini-chromosome maintenance-like DNA helicase involved in DNA binding/remodeling (2004), J. Biol. Chem., 279, 49222-49228.
[Rothenberg 2007] Rothenberg, E.; Trakselis, M.A.; Bell, S.D.; Ha, T. MCM forked substrate specificity involves dynamic interaction with the 5'-tail (2007), J. Biol. Chem., 282, 34229-34234.
[Moreau 2007] Moreau, M.J.; McGeoch, A.T.; Lowe, A.R.; Itzhaki, L.S.; Bell, S.D. ATPase site architecture and helicase mechanism of an archaeal MCM (2007), Mol. Cell., 28, 304-314.
[McGeoch 2005] McGeoch, A.T.; Trakselis, M.A.; Laskey, R.A.; Bell, S.D. Organization of the archaeal MCM complex on DNA and implications for the helicase mechanism (2005), Nat. Struct. Mol. Biol., 12, 756-762.
[Constantinesco 2004] Constantinesco, F.; Forterre, P.; Koonin, E.V.; Aravind, L.; Elie, C. A bipolar DNA helicase gene, herA, clusters with rad50, mre11 and nurA genes in thermophilic archaea (2004), Nucleic Acids Res., 32, 1439-1447.
[Barry 2007] Barry, E.R.; McGeoch, A.T.; Kelman, Z.; Bell, S.D. Archaeal MCM has separable processivity, substrate choice and helicase domains (2007), Nucleic Acids Res., 35, 988-998.
[Graham 2011] Graham, B.W.; Schauer, G.D.; Leuba, S.H.; Trakselis, M.A. Steric exclusion and wrapping of the excluded DNA strand occurs along discrete external binding paths during MCM helicase unwinding (2011), Nucleic Acids Res., 39, 6585-6595.
[Bhattacharyya 2014] Bhattacharyya, B.; Keck, J.L. Grip it and rip it: structural mechanisms of DNA helicase substrate binding and unwinding (2014), Protein Sci., 23, 1498-1507.
[Thakur 2016] Thakur, M.; Kumar, M.B.; Muniyappa, K. Mycobacterium tuberculosis UvrB is a robust DNA-stimulated ATPase that also possesses structure-specific ATP-dependent DNA helicase activity (2016), Biochemistry, 55, 5865-5883 .
[Chojnacki 2018] Chojnacki, M.; Melendy, T. The human papillomavirus DNA helicase E1 binds, stimulates, and confers processivity to cellular DNA polymerase epsilon (2018), Nucleic Acids Res., 46, 229-241 .
[Bagchi 2018] Bagchi, D.; Manosas, M.; Zhang, W.; Manthei, K.A.; Hodeib, S.; Ducos, B.; Keck, J.L.; Croquette, V. Single molecule kinetics uncover roles for E. coli RecQ DNA helicase domains and interaction with SSB (2018), Nucleic Acids Res., 46, 8500-8515 .
[Rizvi 2016] Rizvi, I.; Choudhury, N.R.; Tuteja, N. Arabidopsis thaliana MCM3 single subunit of MCM2-7 complex functions as 3' to 5' DNA helicase (2016), Protoplasma, 253, 467-475 .
[Karow 1997b] Karow, J.K.; Chakraverty, R.K.; Hickson, I.D. The Blooms syndrome gene product is a 3'-5' DNA helicase (1997), J. Biol. Chem., 272, 30611-30614 .
[Suntornthiticharoen 2006b] Suntornthiticharoen, P.; Petmitr, S.; Chavalitshewinkoon-Petmitr, P. Purification and characterization of a novel 3-5 DNA helicase from Plasmodium falciparum and its sensitivity to anthracycline antibiotics (2006), Parasitology, 133, 389-398 .
[Chauhan 2017] Chauhan, M.; Tarique, M.; Tuteja, R. Plasmodium falciparum specific helicase 3 is nucleocytoplasmic protein and unwinds DNA duplex in 3' to 5' direction (2017), Sci. Rep., 7, 13146 .